Therapeutic Targeting of Notch Signaling: From Cancer to Inflammatory Disorders
Therapeutic Targeting of Notch Signaling: From Cancer to Inflammatory Disorders. Frederick Allen, et al. Front Cell Dev Biol. 2021;9:649205. PMC8194077, F2

Genetic and pharmacological approaches to Notch inhibition. (A) Genetic inactivation strategies leading to inhibition of the Notch signaling pathway are represented by red “X” with the exception of dnMAML, where the red “X” depicts the disruption of the Notch transcription activation complex due to expression of a truncated, dominant negative (dn) form of MAML1. In addition to conditional expression of dnMAML, commonly used approaches include conditional inactivation of Notch ligand genes, Notch receptor genes, Adam10, genes encoding components of the γ-secretase complex or Rbpj; (B) Strategies of pharmacological inhibition of Notch signaling either though the administration monoclonal antibodies targeting the Notch ligands or receptors, or small molecule inhibitors. γ-secretase inhibitors target components of the γ-secretase complex. CB-103 inhibits the Notch transcription complex.

Text mining of the figure suggests these Homo sapiens genes: ERVK-8, ERVK-10, ERVK-9, ERVK-21, ERVK-18, ERVK-25, ERVK-24, ERVK-19, RBPJ, GNAO1, GNAI1, GNAI2, GNAI3, GNAT1, GNAT2, GNAT3, GNAZ, EP300
